MNXR174920: oligopeptide-transporting ATPase

Reaction: H(+) (MNXM1) [side 1] + ADP (MNXM40333) [side 1] + Aeruginopeptin 228A (MNXM735510) [side 1] + phosphate (MNXM9) [side 1] = ATP (MNXM3) [side 1] + Aeruginopeptin 228A (MNXM735510) [side 2] + H2O (WATER) [side 1]
Mass and charge balanced. Transport between compartments.
Compounds:
- H(+) (MNXM1; mnx:PROTON), H, charge 1, SMILES [H+]
- ADP (MNXM40333; chebi:456216), C10H12N5O10P2, charge -3, SMILES NC1=NC=NC2=C1N=CN2[C@@H]1O[C@H](COP(=O)([O-])OP(=O)([O-])[O-])[C@@H](O)[C@H]1O
- Aeruginopeptin 228A (MNXM735510; chebi:80074), C52H68N8O15, charge 0, SMILES CC[C@H](C)[C@@H]1NC(=O)[C@H](CC2=CC=CC=C2)N(C)C(=O)[C@H]([C@@H](C)O)N2C(=O)[C@H](CC[C@H]2O)NC(=O)[C@H](CC2=CC=C(O)C=C2)NC(=O)[C@@H](NC(=O)[C@H](CCC(N)=O)NC(=O)[C@H](O)CC2=CC=C(O)C=C2)[C@@H](C)OC1=O
- phosphate (MNXM9; chebi:43474), HO4P, charge -2, SMILES [H]OP(=O)([O-])[O-]
- ATP (MNXM3; chebi:30616), C10H12N5O13P3, charge -4, SMILES NC1=NC=NC2=C1N=CN2[C@@H]1O[C@H](COP(=O)([O-])OP(=O)([O-])OP(=O)([O-])[O-])[C@@H](O)[C@H]1O
- H2O (WATER; mnx:WATER), H2O, charge 0, SMILES [H]O[H]
EC numbers: 3.6.3.23 (Transferred entry: 7.4.2.6)

The same reaction in each source database:
- ModelSEED rxn18607 (oligopeptide-transporting ATPase; 3.6.3.23-RXN.ce.metaexp.CPD-10384_CPD-10384; ATP phosphohydrolase (oligopeptide-importing); oligopeptide permease): H2O [inside] + ATP [inside] + Aeruginopeptin 228A [outside] = ADP [inside] + Phosphate [inside] + H+ [inside] + Aeruginopeptin 228A [inside]
